Relations of Homo sapiens MAPKAPK2 in Comparative Toxicogenomics Database, through Pathway Commons
Pathway Commons computed the links between genes from records about chemicals. Many just mean that two genes share a chemical or a treatment in the cited papers.

MAPKAPK2 changes the state of IL6 [PMID 23851002]; TNF [PMID 23851002].
MAPKAPK2 controls expression of HMOX1 [PMID 26275128]; NGFR [PMID 18056468]; TNF [PMID 23851002].
MAPKAPK2 has its expression controlled by ESR2 [PMID 19059307]; INS [PMID 28628672].
MAPKAPK2 has its state changed by HNRNPD [PMID 21135123].
MAPKAPK2 is affected by 17beta-estradiol [PMID 23094148]; 3-isobutyl-1-methyl-7H-xanthine [PMID 28628672]; 5-aza-2'-deoxycytidine [PMID 17630775]; Arsenic Trioxide [PMID 12239215, 20458559]; CGP 52608 [PMID 28238834]; D-glucitol [PMID 9288946, 9545260, 12071973, 15362974]; Glyphosate [PMID 31295307]; SB 203580 [PMID 9288946, 9545260, 9822662, 9877156, 10704466, 12071973 and 11 more]; Sulfates [PMID 25395096]; aflatoxin B1 [PMID 27153756]; all-trans-retinoic acid [PMID 17218384, 30709899, 33167477]; aripiprazole [PMID 31476115]; arsenite(3-) [PMID 9545260, 12071973]; atrazine [PMID 18585445]; benzene [PMID 19162166, 33064461]; benzo[a]pyrene [PMID 27901495]; benzoates [PMID 29472718]; bis(2-chloroethyl) sulfide [PMID 23851002]; bisphenol A [PMID 31601247]; bisphenol F [PMID 28628672]; bortezomib [PMID 20977926]; butan-1-ol [PMID 29432896]; cadmium dichloride [PMID 9822662, 21219922]; carbamazepine [PMID 25979313]; copper(II) sulfate [PMID 19549813].
MAPKAPK2 is affected by crocidolite asbestos [PMID 25757056]; dexamethasone [PMID 28628672]; flurbiprofen [PMID 18056468]; geldanamycin [PMID 26705709]; hydrogen peroxide [PMID 9545260, 12071973]; ibuprofen [PMID 18056468]; indometacin [PMID 28628672]; lipopolysaccharide [PMID 21135123, 29925859]; methotrexate [PMID 19100307]; nickel subsulfide [PMID 12760830]; nickel sulfate [PMID 20493934]; ozone [PMID 29925859, 31476115]; paracetamol [PMID 26690555, 29067470]; phorbol 13-acetate 12-myristate [PMID 9545260]; picoxystrobin [PMID 33512557]; potassium dichromate [PMID 20493934]; raloxifene hydrochloride [PMID 19059307]; rifampicin [PMID 21127053]; rottlerin [PMID 10998351]; sodium arsenite [PMID 9288946, 9877156, 10704466, 12547826, 15362974, 18476811]; sodium dichromate [PMID 12760830]; sodium fluoride [PMID 19376214]; sunitinib [PMID 31533062]; talmapimod [PMID 16617327]; tamibarotene [PMID 17229644].
MAPKAPK2 is affected by tamoxifen [PMID 19059307]; thimerosal [PMID 27188386]; trichostatin A [PMID 24935251]; urethane [PMID 28818685]; vorinostat [PMID 27188386].
MAPKAPK2 is in a complex with RORA.